exodeoxyribonuclease (lambda-induced) (EC 3.1.11.3): catalytic mechanism

The 5'-3' exonuclease enzymes hydrolyse DNA.DNA and RNA.DNA substrates in a structurally specific manner. These enzymes are necessary for efficient cellular DNA replication, with the uncatalysed reaction having a half life of 30 million years at room temperature. The enzymes enhance the rate by 10^15-10^17, allowing the reaction to proceed on a biologically useful time scale.
Reference protein: Flap endonuclease, D15 (P06229) of Escherichia phage T5 (Enterobacteria phage T5)
Reaction: single-stranded DNA (CHEBI:9160) + water (CHEBI:15377) => 5'-end 2'-deoxyribonucleotide(2-) residue (CHEBI:136412) + 2'-deoxynucleoside 3'-monophosphate(2-) (CHEBI:131705) + hydron (CHEBI:15378)

Mechanism proposal 1 (rating 3 of 3): There are several proposed mechanisms for the action of 5'-3' exonuclease, taking into account many possible mechanisms involving up to three catalytic divalent metal ions. The most accepted mechanism implies the involvement of two catalytic Mg(2+) ions. A water molecule is deprotonated by the conserved basic Lys 83, which remains deprotonated at pH 6 through interactions with a positively charged dicationic metal and the positively charged guanidinium group of Arg 86 (also a conserved residue). This water molecule then acts as a nucleophile towards the scissile phosphate. The pentavalent intermediate is stabilised by a second dicationic Mg while the scissile phosphate oxygen is coordinated to both metal centres. The collapse of the intermediate and reprotonation of the 3' leaving group from the Lys 83 gives the hydrolysis products. Crystallographic evidence suggests a two-metal-ion catalytic process in homologous enzymes, although this pdb doesn't show the Mg atoms implicated. Later kinetic evidence suggests the presence of three metal cations is necessary. It has also been proposed on evidence from mutagenesis reactions that the endo- and exonucleolytic cleavage mechanisms are distinct.
Step 1. 
References: Making and Breaking Nucleic Acids: Two-Mg2+-Ion Catalysis and Substrate Specificity (PMID:16600865); Three Metal Ions Participate in the Reaction Catalyzed by T5 Flap Endonuclease (PMID:18697748); Mutagenesis of conserved lysine residues in bacteriophage T5 5'-3' exonuclease suggests separate mechanisms of endoand exonucleolytic cleavage (PMID:9874768); Neutralizing mutations of carboxylates that bind metal 2 in T5 flap endonuclease result in an enzyme that still requires two metal ions. (PMID:21734257); Roles of divalent metal ions in flap endonuclease-substrate interactions. (PMID:15077103); Dynamic evidence for metal ion catalysis in the reaction mediated by a flap endonuclease. (PMID:12606565); Direct observation of DNA threading in flap endonuclease complexes. (PMID:27273516); DNA and Protein Requirements for Substrate Conformational Changes Necessary for Human Flap Endonuclease-1-catalyzed Reaction. (PMID:26884332); Cellularly active N-hydroxyurea FEN1 inhibitors block substrate entry to the active site. (PMID:27526030)

Catalytic residues:
- Asp131 (Asp131 in PDB 1exn chain A, CATH 3.40.50.1010): metal ligand
- Asp153 (Asp153 in PDB 1exn chain A, CATH 3.40.50.1010): metal ligand
- Asp155 (Asp155 in PDB 1exn chain A, CATH 3.40.50.1010): metal ligand
- Asp201 (Asp201 in PDB 1exn chain A, CATH 1.10.150.20): metal ligand
- Asp204 (Asp204 in PDB 1exn chain A, CATH 1.10.150.20): metal ligand
- Asp26 (Asp26 in PDB 1exn chain A, CATH 3.40.50.1010): metal ligand
- Asp68 (Asp68 in PDB 1exn chain A, CATH 3.40.50.1010): metal ligand
- Glu128 (Glu128 in PDB 1exn chain A, CATH 3.40.50.1010): metal ligand
- Arg86 (Arg86 in PDB 1exn chain A, CATH 3.40.50.1010): electrostatic stabiliser
- Lys83 (Lys83 in PDB 1exn chain A, CATH 3.40.50.1010): electrostatic stabiliser, proton shuttle (general acid/base)
